Drug: Synthetic blood
KEGG drug D08819

Efficacy:
Blood replenisher

Classification:
Therapeutic category of drugs in Japan > 6  Agents against pathologic organisms and parasites > 63  Biological preparations > 634  Human blood preparations > 6342  Blood components preparations

Comment:
Therapeutic category: 6342
Product: D08819<JP>

Cross-references:
PubChem: 96025502
